MNXR177260: RXN-8538.c

Reaction: isopimarate + NADP(+) + H2O = isopimara-7,15-dienal + O2 + NADPH
Mass and charge balanced.
Compounds:
- isopimarate (MNXM1371974; chebi:58924), C20H29O2, charge -1, SMILES C=C[C@@]1(C)CC[C@H]2C(=CC[C@@H]3[C@]2(C)CCC[C@@]3(C)C(=O)[O-])C1
- NADP(+) (MNXM5; chebi:58349), C21H25N7O17P3, charge -3, SMILES NC(=O)C1=CC=C[N+]([C@@H]2O[C@H](COP(=O)([O-])OP(=O)([O-])OC[C@H]3O[C@@H](N4C=NC5=C4N=CN=C5N)[C@H](OP(=O)([O-])[O-])[C@@H]3O)[C@@H](O)[C@H]2O)=C1
- H2O (WATER; mnx:WATER), H2O, charge 0, SMILES [H]O[H]
- isopimara-7,15-dienal (MNXM734844; chebi:52485), C20H30O, charge 0, SMILES C=C[C@@]1(C)CC[C@H]2C(=CC[C@@H]3[C@]2(C)CCC[C@@]3(C)C=O)C1
- O2 (MNXM735438; chebi:15379), O2, charge 0, SMILES O=O
- NADPH (MNXM738702; chebi:57783), C21H26N7O17P3, charge -4, SMILES NC(=O)C1=CN([C@@H]2O[C@H](COP(=O)([O-])OP(=O)([O-])OC[C@H]3O[C@@H](N4C=NC5=C4N=CN=C5N)[C@H](OP(=O)([O-])[O-])[C@@H]3O)[C@@H](O)[C@H]2O)C=CC1
EC numbers: 1.14.13.-

The same reaction in each source database:
- ModelSEED rxn24994 (RXN-8538.c): NADPH + O2 + Isopimaradienal = H2O + NADP + Isopimaric acid
